YNCG0043C (SGD:S000006582)
GO-CAM causal activity model. Organism: Saccharomyces cerevisiae S288C.

Annotated activities:
- YNCG0043C acts in translational elongation [curator inference: PMID 9023104]
- YNCG0043C acts in regulation of translation in response to stress [direct assay: PMID 27609601]
- YNCG0043C has ribosome binding [direct assay: PMID 27609601]
- YNCG0043C has translation repressor activity [direct assay: PMID 27609601]
- YNCG0043C has triplet codon-amino acid adaptor activity [match to sequence model: PMID 9023104]
Other statements:
- YNCG0043C (located in cytosol) [curator inference: PMID 9023104]